Reaction: 4alpha-carboxy-4beta,14alpha-dimethyl-9beta,19-cyclo-5alpha-cholest-24-en-3beta-ol + NAD(+) = NADH + CO2 + 31-norcycloartenone
Mass and charge balanced.
Compounds:
- 4alpha-carboxy-4beta,14alpha-dimethyl-9beta,19-cyclo-5alpha-cholest-24-en-3beta-ol (MNXM10244; chebi:142846), C30H47O3, charge -1, SMILES CC(C)=CCC[C@@H](C)[C@H]1CC[C@@]2(C)[C@@H]3CC[C@H]4[C@](C)(C(=O)[O-])[C@@H](O)CC[C@@]45C[C@@]35CC[C@]12C
- NAD(+) (MNXM8; chebi:57540), C21H26N7O14P2, charge -1, SMILES NC(=O)C1=CC=C[N+]([C@@H]2O[C@H](COP(=O)([O-])OP(=O)([O-])OC[C@H]3O[C@@H](N4C=NC5=C4N=CN=C5N)[C@H](O)[C@@H]3O)[C@@H](O)[C@H]2O)=C1
- NADH (MNXM10; chebi:57945), C21H27N7O14P2, charge -2, SMILES NC(=O)C1=CN([C@@H]2O[C@H](COP(=O)([O-])OP(=O)([O-])OC[C@H]3O[C@@H](N4C=NC5=C4N=CN=C5N)[C@H](O)[C@@H]3O)[C@@H](O)[C@H]2O)C=CC1
- CO2 (MNXM13; chebi:16526), CO2, charge 0, SMILES O=C=O
- 31-norcycloartenone (MNXM14804; metacycM:CPD-23709), C29H46O, charge 0, SMILES CC(C)=CCC[C@@H](C)[C@H]1CC[C@@]2(C)[C@@H]3CC[C@H]4[C@H](C)C(=O)CC[C@@]45C[C@@]35CC[C@]12C

The same reaction in each source database:
- MetaCyc: (3beta,9beta)-4alpha-demethyl-4alpha-carboxy-9,19-cyclolanost-24-en-3-ol + NAD+ => 31-norcycloartenone + NADH + CO2
- ModelSEED: NAD + 4alpha-carboxy,4beta,14alpha-dimethyl-9beta,19-cyclo-5alpha-cholest-24-en-3beta-ol = NADH + CO2 + 4alpha,14alpha-dimethyl-9beta,19-cyclo-5alpha-cholest-24-en-3-one

Names: RXN-11949.c; plant 3beta-hydroxysteroid-4alpha-carboxylate 3-dehydrogenase (decarboxylating)
EC numbers: 1.1.1.-; 1.1.1.418 (plant 3beta-hydroxysteroid-4alpha-carboxylate 3-dehydrogenase (decarboxylating))
Source identifiers: MetaCyc RXN-21830, ModelSEED rxn22259
MetaNetX MNXR176224
